threonic acid
Homo sapiens, Comparative Toxicogenomics Database, MeSH C011369

Interactions in context:
- FMR1 5' UTR mutant form results in increased abundance of threonic acid (PMID 27385396)
- MAPT protein mutant form results in increased abundance of threonic acid (PMID 39172838)
- PF-06840003 inhibits the reaction [MAPT protein mutant form results in increased abundance of threonic acid] (PMID 39172838)
